Pathway: 2-deoxy-D-ribose 1-phosphate degradation
Organism: Desulfotalea psychrophila (strain LSv54 / DSM 12343)

Class: Carbohydrate degradation

Sub-pathway: D-glyceraldehyde 3-phosphate and acetaldehyde from 2-deoxy-alpha-D-ribose 1-phosphate
Step 2 of 2: Deoxyribose-phosphate aldolase, gene deoC (DP1973), UniProt Q6ALS3, EC 4.1.2.4
  2-deoxy-D-ribose 5-phosphate = D-glyceraldehyde 3-phosphate + acetaldehyde [RHEA:12821]
  Location: Cytoplasm
  Function: Catalyzes a reversible aldol reaction between acetaldehyde and D-glyceraldehyde 3-phosphate to generate 2-deoxy-D-ribose 5-phosphate.
  Evidence for the pathway: by sequence model
